# CovR regulon

Organism: Streptococcus agalactiae A909
Source: CollecTF

Activated targets (1):
- SAK_1639: site TATTTTAAT at NC_007432.1:1631285-1631293, DNA-array expression analysis, EMSA, qRT-PCR [RNA], Visual sequence inspection, PMID 20497331

Repressed targets (1):
- SAK_0790: site AACATAATAATGATATTTTAATTAGAGTGTGAATTTATAATTAA at NC_007432.1:727539-727582, DNAse footprinting, EMSA, qRT-PCR [RNA], Site directed mutagenesis, PMID 19170889; site CTAATGTTT at NC_007432.1:727611-727619, DNAse footprinting, EMSA, qRT-PCR [RNA], Site directed mutagenesis, PMID 19170889

Regulator gene: I6L8Z5
